SynGO synapse annotation of Abhd6
GO-CAM causal activity model. Organism: Mus musculus.
Rationale: Fig.2: "In homogenates prepared from neurons in primary culture, WWL70 inhibited ~50% of the total [3H]-2-AG hydrolysis (Fig. 2d)" In cortical layer 5 pyramidal neurons, inhibition of ABDH6 promotes induction of CB1-dependent long-term depression (eCB-LTD) at excitatory synapses using a subthreshold stimulation protocol (Figure 6). This effect is blocked by the CB1 receptor antagonist AM251 demonstrating the action of 2-AG on the presynaptic CB1 receptor (Figure 6). In cultured neurons, 2-AG hydrolysis under basal or stimulated conditions significantly decreases upon inhibition of ABDH6 activity using WWL70 (Figure 3, Supplementary Figure 4). 15/12/2017 Pim - The retrograde transsynaptic signaling aspect of the endocanabiniod signaling in the preparation featured in this paper has been shown in another paper (PMID:17684555): "Sub-threshold stimulation of pyramidal neurons in layer 2 of this brain area induces eCB-dependent LTD (eCB-LTD) in layer 5 when a non-specific inhibitor of 2-AG hydrolysis, URB602, is added.". Experimental description: Electron microscopy: C57BL/6 mice; adulte, cortical layers 4-5 (Fig 5) Cell type and synapse type immunostaining: C57BL/6 mouse cortical sections (sup. Fig 9) neuronal culture: Mouse neurons and microglia in primary culture...Briefly, for neurons, one day-old mouse brains (C57BL/6) were collected, and their meninges and cerebellum removed. The remaining brain tissue was chopped and the cells dissociated and plated in 10-cm dishes... Electrophysiology: Mouse brain slices (C57BL/6, ~8 wks old, 300 μm) were prepared as described32. In brief, immediately after cutting, slices containing the prefrontal cortex were stored for ~30 min....

Annotated activities:
1. activity of Abhd6 [PMID 20657592]
   part of: regulation of retrograde trans-synaptic signaling by endocanabinoid (occurs in glutamatergic synapse (part of neocortex)) [PMID 20657592]

Gene products: Abhd6